# NR2F1 (nuclear receptor subfamily 2 group F member 1)

Organism: Homo sapiens
Source: HTRIdb
Content: experimentally verified transcription factor binding to human genes, grouped by technique and paper

Electrophoretic Mobility Shift Assay, PMID 7640286 (1):
APOC3

Electrophoretic Mobility Shift Assay, PMID 7891708 (1):
- EPO (erythropoietin)
